MNXR176354: RXN-12276.c

Reaction: a 6-phosphogluco-amylopectin (MNXM5573) + H2O (WATER) = an exposed unphosphorylated, unbranched malto-oligosaccharide tail on amylopectin (MNXM7205) + phosphate (MNXM9)
Not balanced or not checked.
Compounds:
- a 6-phosphogluco-amylopectin (MNXM5573; metacycM:6-Phosphogluco-Amylopectins)
- H2O (WATER; mnx:WATER), H2O, charge 0, SMILES [H]O[H]
- an exposed unphosphorylated, unbranched malto-oligosaccharide tail on amylopectin (MNXM7205; metacycM:CPD-13198)
- phosphate (MNXM9; chebi:43474), HO4P, charge -2, SMILES [H]OP(=O)([O-])[O-]
EC numbers: 3.1.3.-

The same reaction in each source database:
- ModelSEED rxn22737 (RXN-12276.c): H2O + 6-Phosphogluco-Amylopectins = Phosphate + CPD-13198
